MNXR135518: reaction in the MetaNetX namespace

Reaction: NADH + 3,5,7,9,11,13,15,17,19-Nonaoxo-docosanoyl-[acp] = 9-Hydroxy-3,5,7,11,13,15,17,19-nonaoxo-docosanoyl-[acp] + NAD(+)
Not balanced or not checked.

The same reaction in each source database:
- ModelSEED rxn07138: NADH + H+ + 3,5,7,9,11,13,15,17,19-Nonaoxo-docosanoyl-[acp] = NAD + 9-Hydroxy-3,5,7,11,13,15,17,19-nonaoxo-docosanoyl-[acp]
